SLITRK2: pathway-derived functional interactions
Reactome functional interaction network. Organism: Homo sapiens.

SLITRK2 is functionally linked, without direction, to [same complex, shared input] PTPRD.